Relations of Homo sapiens MCOLN1 in PhosphoSitePlus, through Pathway Commons

MCOLN1 has its phosphorylation controlled by PRKACA [PMID 17988215, 20686112, 21659604, 21712546, 22617229, 23312004 and 2 more].